Pathway: gluconeogenesis
Organism: Prochlorococcus marinus (strain MIT 9215)

Class: Carbohydrate biosynthesis

Member: Glucose-6-phosphate isomerase, gene pgi (P9215_10021), UniProt A8G4T6, EC 5.3.1.9
  alpha-D-glucose 6-phosphate = beta-D-fructose 6-phosphate [RHEA:11816]
  Location: Cytoplasm
  Evidence for the pathway: by sequence model
Member: Triosephosphate isomerase, gene tpiA (P9215_10731), UniProt A8G507, EC 5.3.1.1
  D-glyceraldehyde 3-phosphate = dihydroxyacetone phosphate [RHEA:18585]
  Location: Cytoplasm
  Evidence for the pathway: by sequence model
